Pathway figure: Hippo Signaling in the Endometrium
Paper: Hippo Signaling in the Endometrium. Sohyeon Moon, et al. Int J Mol Sci. 2022 Apr;23(7):3852. PMC8998929, F3
Text mining of the figure suggests these Homo sapiens genes: STK4, RHOA, TAGLN

Caption: Interaction between P190A and Hippo signaling pathway in endometrial cancer cells. Under normal conditions, P190A induces YAP phosphorylation by crossing the Hippo signaling pathway through RhoA inhibition. When P190A is mutated, RhoA is abnormally activated, interfering with the activity of STK4 and MAP4K4/6/7, preventing the phosphorylation of LATS1/2, and triggering the transcriptional activation of YAP, resulting in the transcription of EMT-related target genes [].
